MNXR156028: D valine transport via diffusion extracellular to periplasm

Reaction: D Valine [side 1] = D Valine [side 2]
Mass and charge balanced. Transport between compartments.

The same reaction in each source database:
- BiGG DVALtex (D valine transport via diffusion extracellular to periplasm): D Valine [periplasm] = D Valine [extracellular]
- BiGG EX_val__D_e (D Valine exchange): D Valine [model boundary] = D Valine [extracellular]
